One subsystem of iRhto1108C (BioModels MODEL2408140001), a genome-scale metabolic model of an unnamed organism: 5 reactions and 3 genes.
The model assigns no subsystems; reactions are grouped by the KEGG pathway of their KEGG reaction, so a group may be only a fragment of its pathway.

reaction | equation | compartment | EC | gene rule | PMID
acyl-CoA thioesterase (n-C16:0) | H2O + palmitoyl-CoA => CoA + H+ + palmitate | peroxisome | 3.1.2.2 | TES1 | -
acyl-CoA thioesterase (n-C18:0) | H2O + stearoyl-CoA => CoA + H+ + stearate | peroxisome | 3.1.2.2 | TES1 | -
acyl-CoA thioesterase (n-18:1) | H2O + oleoyl-CoA => CoA + H+ + oleate | peroxisome | 3.1.2.2 | TES1 | -
3-hydroxyacyl-ACP dehydratase (n-C18:0) | (R)-3-Hydroxyoctadecanoyl-[acyl-carrier protein] => H2O + Trans-octadec-2-enoyl-[acyl-carrier protein] | cytoplasm | 2.3.1.-, 4.2.1.-, 4.2.1.61 | FAS1 | -
3-oxoacyl-ACP synthase (n-C18:0) | H+ + malonyl-ACP + hexadecanoyl-ACP => 3-Oxooctadecanoyl-[acyl-carrier protein] + ACP1 + CO2 | cytoplasm | 2.3.1.41 | FAS2,FAS1 | -

Subsystem: Biosynthesis of unsaturated fatty acids